Pathway figure: Variant pathways for the synthesis of meso-DAP/L-lysine
Paper: Overexpression of thermostable meso-diaminopimelate dehydrogenase to redirect diaminopimelate pathway for increasing L-lysine production in Escherichia coli. Jian-Zhong Xu, et al. Sci Rep. 2019;9:2423. PMC6382763, F1

Caption: Variant pathways for the synthesis of meso-DAP/L-lysine in the prokaryotes, archaea, Chlamydia and plants: dehydrogenase pathway, (A) succinylase pathway, (B) acetylase pathway, (C) and aminotransferase pathway. (D) meso-DAP/L-lysine biosynthetic pathway present in E. coli is labeled as green lines. The introduced pathway in E. coli is labeled as red lines. Enzymes are listed in the boxes. Abbreviations: DHDPS Dihydrodipicolinate synthetase, DHDPR Dihydrodipicolinate reductase, DapDH meso-Diaminopimelate dehydrogenase, DapD Tetrahydrodipicolinate succinylase, DapC Succinyl-amino-ketopimelate transaminase, DapE N-succinyl-diaminopimelate desuccinylase, DapF Diaminopimelate epimerase, THDP-NAT Tetrahydrodipicolinate acetylase, AT N-acetylaminoketopimelate aminotransferase, NAD-DAC N-acetyl-diaminopimelate deacetylase, DapL Tetrahydrodipicolinate aminotransferase.
